d[Cha4]LVP
Type: peptide

Targets:
OT receptor [Oxtr] (agonist, full agonist; pKi 6.2; rat; PMID 17300166)
V1A receptor [Avpr1a] (agonist, full agonist; pKi 5.0; rat; PMID 17300166)
V1B receptor [Avpr1b] (agonist, full agonist; pKi 8.7; rat; PMID 17300166)
V2 receptor [Avpr2] (agonist, full agonist; pKi 6.2; rat; PMID 17300166)